STK24: pathway-derived functional interactions
Reactome functional interaction network. Organism: Homo sapiens.

STK24 is acted on by [catalysis] CASP3, CASP7.
STK24 is acted on by [expression control] E2F1.